EC 1.8.4.2: protein-disulfide reductase (glutathione) (BRENDA) (part 3 of 4)
Reaction: 2 glutathione +

Protein in Streptococcus gordonii: studied in [Davey 2013, Davey 2016]; SGO_2006 (A8AZP5) [Jalal 2019]
Natural substrates and products in Streptococcus gordonii: GSH + AtlS -> GSSG + ? [Davey 2013]; GSH + protein-disulfide -> GSSG + protein-dithiol [Davey 2013]; 2 glutathione + protein AtlS-disulfide -> glutathione-disulfide + protein AtlS-dithiol [Jalal 2019]; 2 glutathione + protein-disulfide -> glutathione-disulfide + protein-dithiol [Jalal 2019]
Substrates and products in Streptococcus gordonii: oxidase activity of SdbA, thiol-disulfide oxidoreductase-associated lipoprotein SdbB, and CcdA2 is analyzed in the RNase A refolding assay. In this assay, denatured and reduced RNase A is incubated with the test protein, and the activity of refolded RNase A to cleave cCMP is monitored at A296. The disulfide exchange reactions between SdbA and SdbB and between SdbA and CcdA2 are performed [Jalal 2019]
Function in Streptococcus gordonii: metabolism (the enzyme affects multiple phenotypes in Streptococcus gordonii and is required for production of disulfide-bonded proteins like Anti-CR1 scFv) [Davey 2013]; physiological function (inactivation of SdbA results in enhanced biofilm formation. Biofilm formation is mediated by the interaction between the CiaRH and ComDE two-component signalling systems. CiaRH is upregulated in the SdbA mutant and is essential for the enhanced biofilm phenotype. The enhanced biofilm phenotype also corresponds to increased oral colonization in mice) [Davey 2016]; physiological function (SdbA mutants lack bacteriocin activity due to strong repression of bacteriocin gene. The Com pathway is functional but not activated in the SdbA mutant. Repression of bacteriocin production is mediated by the CiaRH two-component system, which is strongly upregulated in the sdbA mutant. The CiaRH-induced protease DegP is also upregulated in the SdbA mutant) [Davey 2016]; evolution (homologues of SdbA appear to be present in a range of Gram-positive bacteria that lack DsbA. SdbA is able to introduce a disulfide bond into its natural substrate, the major autolysin AtlS. This can be achieved with a single C-terminal cysteine in its CPDC active site, further suggesting SdbA is quite different from DsbA) [Jalal 2019]; malfunction (gene sdbA mutants are defective in autolysis, extracellular DNA (eDNA) release, bacteriocin production, and genetic competence but form more biofilm. Inactivation of sdbA upregulates the CiaRH two-component regulatory system in Streptococcus gordonii, leading to the repression of the ComDE quorum sensing system, which results in the enhanced biofilm formation and the lack of bacteriocin production. The sdbB-ccdA2 mutant produces all of the phenotypes displayed by the sdbA mutant. The sdbB-sgo_1177 mutant is defective in eDNA release and bacteriocin production but not autolysis or genetic competence. The sdbB-ccdA1 mutant is defective in autolysis but not eDNA release, bacteriocin production, or genetic competence. The sgo_1177-ccdA2 mutant is partially defective in autolysis but not in other phenotypes. The ccdA1-ccdA2 mutant is defective only in bacteriocin production. AtlS, the natural substrate of SdbA, in the sdbB-ccdA2 mutant lacks activity and a disulfide bond. The lack of autolysis in the sdbB-ccdA2 mutant is due to a defect in the activity of AtlS. Enzyme mutant SdbAC89A variant forms mixed disulfide with SdbB in vivo) [Jalal 2019]
Function in Streptococcus gordonii: metabolism (identification and characterization of the SdbA redox partners SdbB and CcdA2 (encoded by gene ccdA2) in Streptococcus gordonii. CcdA2 is annotated as cytochrome c biogenesis protein A. Thiol-disulfide oxidoreductase-associated lipoprotein SdbB, encoded by gene sgo_1177, constitutes the main pathway for SdbA reoxidation. SdbA has multiple redox partners, e.g. SdbB and CcdA2, forming a complex oxidative protein-folding pathway. This pathway is essential for autolysis, bacteriocin production, genetic competence, and extracellular DNA (eDNA) release in Streptococcus gordonii) [Jalal 2019]; physiological function (thiol-disulfide oxidoreductase, SdbA, in Streptococcus gordonii forms disulfide bonds in substrate proteins and plays a role in multiple phenotypes. SdbA has multiple redox partners, e.g. SdbB and CcdA2, forming a complex oxidative protein-folding pathway. This pathway is essential for autolysis, bacteriocin production, genetic competence, and extracellular DNA (eDNA) release in Streptococcus gordonii. These cellular processes are considered to be important for the success of Streptococcus gordonii as a dental plaque organism. Homologues of SdbA appear to be present in a range of Gram-positive bacteria that lack DsbA. SdbA is able to introduce a disulfide bond into its natural substrate, the major autolysin AtlS. This can be achieved with a single C-terminal cysteine in its CPDC active site, further suggesting SdbA is quite different from DsbA) [Jalal 2019]
Variants in Streptococcus gordonii: C89A (site-directed mutagenesis, the single-cysteine active site variant, SdbAC89A, forms a number of mixed disulfide complexes in the mutant) [Jalal 2019]; gene sdbA mutants are defective in autolysis, extracellular DNA (eDNA) release, bacteriocin production, and genetic competence but form more biofilm. Inactivation of sdbA upregulates the CiaRH two-component regulatory system in Streptococcus gordonii, leading to the repression of the ComDE quorum sensing system, which results in the enhanced biofilm formation and the lack of bacteriocin production. The sdbB-ccdA2 mutant produces all of the phenotypes displayed by the sdbA mutant. The sdbB-sgo_1177 mutant is defective in eDNA release and bacteriocin production but not autolysis or genetic competence. The sdbB-ccdA1 mutant is defective in autolysis but not eDNA release, bacteriocin production, or genetic competence. The sgo_1177-ccdA2 mutant is partially defective in autolysis but not in other phenotypes. The ccdA1-ccdA2 mutant is defective only in bacteriocin production. The phenotypes exhibited by the sdbB-ccdA2 mutant are reversed when functional copies of sdbB and ccdA2 are knocked back into the same location on the chromosome. Quantitative realtime PCR analysis of the sdbB-ccdA2 mutant shows that the genes immediately upstream (sgo_1174) and downstream (sgo_1170) of the mutated genes are transcribed, indicating that the mutation does not affect the expression of adjacent genes. The levels of sgo_1174 and sgo_1170 expression are similar between the parent, sdbBccdA2 mutant, and sdbB-ccdA2 knockin mutant [Jalal 2019]
Subunits in Streptococcus gordonii: x * 20000, SDS-PAGE [Davey 2013]
Molecular weight in Streptococcus gordonii: 20000 Da (x * 20000, SDS-PAGE) [Davey 2013]
pH optimum in Streptococcus gordonii: 7.5 (assay at) [Jalal 2019]
Temperature optimum in Streptococcus gordonii: 37 °C (assay at) [Jalal 2019]
Cloning in Streptococcus gordonii: expressed in Escherichia coli XL-1 Blue cells [Davey 2013]; gene SGO_2006, DNA and amino acid sequence determination and analysis, quantitative real-time PCR, recombinant expression of N-terminally His6-tagged wild-type and mutant enzymes in Escherichia coli strain XL-1 Blue [Jalal 2019]
Purification in Streptococcus gordonii: recombinant N-terminally His6-tagged wild-type and mutant enzymes from Escherichia coli strain XL-1 Blue by nickel affinity chromatography [Jalal 2019]
Names used in Streptococcus gordonii: SdbA [Davey 2013, Davey 2016, Jalal 2019]; TDOR [Davey 2013, Jalal 2019]; thiol-disulfide oxidoreductase [Davey 2013, Jalal 2019]; SGO_2006 [Jalal 2019]; Streptococcus disulfide bond protein A [Jalal 2019]

Protein in Populus sp.: studied in [Zaffagnini 2012]
Substrates and products in Populus sp.: 2-mercaptoethanol glutathione disulfide + glutathione -> 2-mercaptoethanol disulfide + glutathione disulfide [Zaffagnini 2012]; glutathionylated BSA + glutathione -> BSA + glutathione disulfide [Zaffagnini 2012]; glutathionylated isocitrate lyase + glutathione -> glutathione disulfide + isocitrate lyase (substrate is glutathionylated isocitrate lyase of Chlamydomonas rheinhardtii) [Zaffagnini 2012]
Inhibitors (-) in Populus sp.: H2O2 [Zaffagnini 2012]; iodoacetamide [Zaffagnini 2012]
Ki in Populus sp.: 0.112 mM for H2O2 (pH not specified in the publication, temperature not specified in the publication) [Zaffagnini 2012]; 0.114 mM for iodoacetamide (pH not specified in the publication, temperature not specified in the publication) [Zaffagnini 2012]
KM in Populus sp.: 0.028 mM for glutathionylated BSA (mutant C87S, pH not specified in the publication, temperature not specified in the publication) [Zaffagnini 2012]; 0.03 mM for glutathionylated BSA (wild-type, pH not specified in the publication, temperature not specified in the publication) [Zaffagnini 2012]; 0.3 mM for 2-mercaptoethanol glutathione disulfide (wild-type, pH not specified in the publication, temperature not specified in the publication) [Zaffagnini 2012]; 0.31 mM for 2-mercaptoethanol glutathione disulfide (mutant C87S, pH not specified in the publication, temperature not specified in the publication) [Zaffagnini 2012]; 3.1 mM for glutathione (mutant C87S, pH not specified in the publication, temperature not specified in the publication) [Zaffagnini 2012]
kcat in Populus sp.: 23 s-1 for 2-mercaptoethanol glutathione disulfide (wild-type, pH not specified in the publication, temperature not specified in the publication) [Zaffagnini 2012]; 26.5 s-1 for 2-mercaptoethanol glutathione disulfide (mutant C87S, pH not specified in the publication, temperature not specified in the publication) [Zaffagnini 2012]; 31 s-1 for glutathionylated BSA (wild-type, pH not specified in the publication, temperature not specified in the publication) [Zaffagnini 2012]; 33.9 s-1 for glutathionylated BSA (mutant C87S, pH not specified in the publication, temperature not specified in the publication) [Zaffagnini 2012]; 92.8 s-1 for glutathione (wild-type, pH not specified in the publication, temperature not specified in the publication) [Zaffagnini 2012]; 102.8 s-1 for glutathione (mutant C87S, pH not specified in the publication, temperature not specified in the publication) [Zaffagnini 2012]
Specific activity in Populus sp.: 66 µmol/min/mg (wild-type, pH not specified in the publication, temperature not specified in the publication) [Zaffagnini 2012]; 70 µmol/min/mg (wild-type, pH not specified in the publication, temperature not specified in the publication) [Zaffagnini 2012]
Function in Populus sp.: metabolism (enzyme reacts with glutathionylated substrates in a GSH-dependent ping pong mechanism. The pKa of GrxS12 catalytic Cys29 is very low (3.9) and makes GrxS12 itself sensitive to oxidation by H2O2 and to direct glutathionylation by nitrosoglutathione. Glutathionylated-GrxS12 is temporarily inactive until it is deglutathionylated by GSH) [Zaffagnini 2012]
Localisation in Populus sp.: chloroplast [Zaffagnini 2012]
Variants in Populus sp.: C29S (specific activity about 5% of wild-type) [Zaffagnini 2012]; C87S (specific activity simiular to wild-type) [Zaffagnini 2012]
pH optimum in Populus sp.: 9.5 (maximum activity above pH 9) [Zaffagnini 2012]
pH range in Populus sp.: 6.5 (reaction is negligible) [Zaffagnini 2012]
Names used in Populus sp.: GrxS12 [Zaffagnini 2012]

Protein in Corynebacterium matruchotii: studied in [Luong 2018]
Natural substrates and products in Corynebacterium matruchotii: 2 glutathione + pilin FimA-disulfide -> glutathione-disulfide + pilin FimA-dithiol [Luong 2018]; 2 glutathione + protein-disulfide -> glutathione-disulfide + protein-dithiol [Luong 2018]
Substrates and products in Corynebacterium matruchotii: 2 glutathione + pilin FimA-disulfide -> glutathione-disulfide + pilin FimA-dithiol (recombinant FimA expressed in Escherichia coli) [Luong 2018]; MdbACm directly catalyzes disulfide bond formation in proteins in vitro [Luong 2018]
Activators (+) in Corynebacterium matruchotii: DTT (at DTT concentrations of 5-10 mM Corynebacterium matruchotii doubling time increases more than 2.5-3fold, the enzyme mediates posttranslocational protein folding in Corynebacterium matruchotii) [Luong 2018]
Function in Corynebacterium matruchotii: evolution (the oxidoreductase MdbA identified from Corynebacterium matruchotii is highly homologous to the Corynebacterium diphtheriae thiol-disulfide oxidoreductase MdbA (MdbACd). The disulfide oxidoreductase activity requires the catalytic motif CXXC. MdbACm is a major thiol-disulfide oxidoreductase, which likely mediates posttranslocational protein folding in Corynebacterium matruchotii by a mechanism that is conserved in Actinobacteria, the enzyme is essential in the organism. Corynebacterium matruchotii MdbA can replace Corynebacterium diphtheriae MdbA in mutants to maintain normal cell growth and morphology, toxin production, and pilus assembly. The protein active site closely resembles active sites of other MdbA/DsbA enzymes. The superposition of Corynebacterium matruchotii and Corynebacterium diphtheriae MdbA active sites does not show notable changes of active-site arrangement, overview) [Luong 2018]; metabolism (the actinobacterium Corynebacterium matruchotii has been implicated in nucleation of oral microbial consortia leading to biofilm formation) [Luong 2018]; the enzyme structure of MdbACm possesses two conserved features found in actinobacterial MdbA enzymes, a thioredoxin-like fold and an extended alpha-helical domain. The MdbA alpha-helical domain comprises 7 alpha-helices. The conserved catalytic CHYC motif (residues 91 to 94) forms the active site together with a conserved cis-Pro loop (residues S221 and P222). Structure modeling and structure comparisons, overview [Luong 2018]; physiological function (the organism encodes a large number of exported proteins containing paired cysteine residues. Proteins possessing 2 or more cysteine residues made up 58.4% of the Corynabacterium matruchotii proteome (1530 of 2619 proteins). In the Gram-positive actinobacteria, oxidative protein folding via disulfide bond formation appears to be the major pathway for posttranslocational folding of these unfolded proteins. The oxidoreductase MdbA identified from Corynebacterium matruchotii, MdbACm, catalyzes disulfide bond formation within the actinobacterial pilin FimA) [Luong 2018]
Localisation in Corynebacterium matruchotii: membrane (membrane-bound, the enzyme is a transmembrane protein) [Luong 2018]
Variants in Corynebacterium matruchotii: C91A/C94A (site-directed mutagenesis, catalytically inactive mutant) [Luong 2018]; heterologous expression of MdbACm in the Corynebacterium diphtheriae DELTAmdbA mutant rescues its known defects in cell growth and morphology, toxin production, and pilus assembly, and this thiol-disulfide oxidoreductase activity requires the catalytic motif CXXC. MdbA gene deletion in Corynebacterium matruchotii by gene replacement method. The Corynebacterium diphtheriae DELTAmdbA mutant is able to grow only at 30°C. This defect is rescued by expression of MdbACd. Expression of MdbACm in this mutant also rescues the growth defect. Generation of a MdbA gene deletion mutant of Corynebacterium matruchotii by gene replacement method [Luong 2018]
Subunits in Corynebacterium matruchotii: x * 26800, SDS-PAGE [Luong 2018]; the enzyme structure of MdbACm possesses two conserved features found in actinobacterial MdbA enzymes, a thioredoxin-like fold and an extended alpha-helical domain. The MdbA alpha-helical domain comprises 7 alpha-helices [Luong 2018]
pH optimum in Corynebacterium matruchotii: 3 (assay at) [Luong 2018]
Temperature optimum in Corynebacterium matruchotii: 37 °C (assay at) [Luong 2018]
Crystal structure in Corynebacterium matruchotii: purified recombinant enzyme MdbA, sitting drop vapor diffusion technique, a well solution containing 31.4% PEG 8000, 150 mM citrate buffer, pH 5.5 is used, 4-16 °C, 10 days, X-ray diffraction structure determination and analysis at 1.2 A, molecular replacement using the Corynebacterium diphtheriae MdbA structure (PDB ID 5C00) as the starting model [Luong 2018]
Names used in Corynebacterium matruchotii: MdbA [Luong 2018]; MdbACm [Luong 2018]; thiol-disulfide oxidoreductase [Luong 2018]

Protein in Bacillus subtilis: gene bdbC and bdbD in BdbDC operon [Meima 2002]; genes bdbA, bdbB in BdbAB operon; gene bdbC and bdbD in BdbDC operon [Dorenbos 2002]; studied in [Erlendsson 2002, Erlendsson 2004, Erlendsson 2003, Crow 2005, Zhang 2006, Colbert 2006]
Natural substrates and products in Bacillus subtilis: bdbC and bdbD catalyze the formation of disulfide bonds that are essential for the DNA binding and uptake machinery [Meima 2002, Dorenbos 2002]; StoA is a thiol-disulfide oxidoreductase that is involved in breaking disulfide bonds in cortex components or in proteins important for cortex synthesis [Erlendsson 2004]; ResA, probably together with another thiol-disulfide oxidoreductase, CcdA, is required for the the reduction of the cysteinyls in the heme binding site of apocytochrome c [Erlendsson 2003]
Localisation in Bacillus subtilis: extracellular [Meima 2002]; membrane (membrane-associated with its thioredoxin-like domain on the outside of the cytoplasmic membrane) [Erlendsson 2003]
Crystal structure in Bacillus subtilis: hanging-drop vapour diffusion [Colbert 2006]
Cloning in Bacillus subtilis: systematic gene function analysis programm, expression of diverse constructs in Escherichia coli and Bacillus subtilis [Meima 2002]; expressed in Escherichia coli strain BL21(DE3) [Zhang 2006]; expressed in Escherichia coli [Colbert 2006]
Purification in Bacillus subtilis: anion-exchange chromatography (DEAE) and gel filtration (Superdex 75) [Zhang 2006]
Names used in Bacillus subtilis: BbdC [Erlendsson 2002]; BdbD [Erlendsson 2002]; StoA [Erlendsson 2004]; ResA [Erlendsson 2003, Crow 2005, Colbert 2006]; thiol-disulfide oxidoreductase [Erlendsson 2003, Colbert 2006]; thiol:disulfide oxidoreductase [Zhang 2006]; YkuV [Zhang 2006]

Protein in Streptococcus pyogenes: studied in [Lee 2021]
Natural substrates and products in Streptococcus pyogenes: SdbA carrying a disulfide bond + superantigen SpeA with reduced L-cysteine residues -> SdbA with reduced L-cysteine residues + superantigen SpeA carrying a disulfide bond [Lee 2021]
Substrates and products in Streptococcus pyogenes: SdbA carrying a disulfide bond + superantigen SpeA with reduced L-cysteine residues -> SdbA with reduced L-cysteine residues + superantigen SpeA carrying a disulfide bond (the superantigen SpeA contains 3 cysteine residues (Cys 87, Cys90, and Cys98) and has a disulfide bond formed between Cys87 and Cys98) [Lee 2021]
Function in Streptococcus pyogenes: malfunction (SpeA in the culture supernatant remains reduced when gene sdbA is inactivated and restored to the oxidized state when a functional copy of sdbA is returned to the sdbA-knockout mutant. Complementation of sdbA deletion restores SpeA to an oxidized state. The enzyme mutant SdbAC49A forms a mixed disulfide with substrate mutant SpeAC87A. No reactions between SdbAC49A and SpeAC98A, SdbAC46A and SpeAC87A, or SdbAC46A and SpeAC98A) [Lee 2021]; physiological function (SpyM18_2037, named SdbA, is the catalyst that introduces the disulfide bond in SpeA. Enzyme SdbA has a typical C46XXC49 active site motif commonly found in TDORs. The cysteines in the CXXC motif are required for the disulfide bond in SpeA to form. Interactions between SdbA and SpeA are examined using cysteine variant proteins. The results show that SdbAC49A forms a mixed disulfide with SpeAC87A, suggesting that the N-terminal Cys46 of SdbA and the C-terminal Cys98 of SpeA participate in the initial reaction. SpeA oxidized by SdbA displays biological activities suggesting that SpeA is properly folded following oxidation by SdbA. The enzyme substrate superantigen exotoxin A, SpeA (25 kDa) contains three cysteine residues (Cys87, Cys90, and Cys98). In the crystal structure of SpeA, Cys87 and Cys98 are linked by a disulfide bond. The disulfide bond and neighboring amino acids form a socalled disulfide loop, which is a conserved feature in all staphylococcal enterotoxins except the toxic shock syndrome toxin 1 (TSST-1). The importance of the disulfide bond in SpeA and staphylococcal enterotoxins (e.g. SEC2). SpeA and other streptococcal and staphylococcal superantigens are able to bind simultaneously to the major histocompatibility complex (MHC) class II molecules and the T-cell receptors, resulting in T cell activation and massive cytokine production) [Lee 2021]
Localisation in Streptococcus pyogenes: cell wall [Lee 2021]; SdbA does not have a predicted signal peptide or transmembrane domain [Lee 2021]
Variants in Streptococcus pyogenes: C46A (site-directed mutagenesis) [Lee 2021]; C49A (site-directed mutagenesis, SdbAC49A forms a mixed disulfide with SpeAC87A) [Lee 2021]; generation of a sdbA-knockout mutant by insertional inactivation using pG1host5 carrying an internal portion of the gene. SpeA in the culture supernatant remains reduced when gene sdbA is inactivated and restored to the oxidized state when a functional copy of sdbA is returned to the sdbA-knockout mutant. Complementation of sdbA deletion restores SpeA to an oxidized state [Lee 2021]
Cloning in Streptococcus pyogenes: gene sdbA, recombinant expression of N-terminally His6-tagged wild-type and mutant enzymes in Escherichia coli strain XL-1 Blue [Lee 2021]
Purification in Streptococcus pyogenes: recombinant N-terminally His6-tagged wild-type and mutant enzymes from Escherichia coli strain XL-1 Blue by nickel affinity chromatography [Lee 2021]
Names used in Streptococcus pyogenes: disulfide bond-forming thiol-disulfide oxidoreductase [Lee 2021]; SdbA [Lee 2021]; SpyM18_2037 [Lee 2021]; TDOR [Lee 2021]; thiol-disulfide oxidoreductase [Lee 2021]

Protein in Saccharomyces cerevisiae: COA6 (Q3E846) [Soma 2019]
Natural substrates and products in Saccharomyces cerevisiae: 2 glutathione + COX2-disulfide -> glutathione-disulfide + COX2-dithiol [Soma 2019]; 2 glutathione + protein-disulfide -> glutathione-disulfide + protein-dithiol [Soma 2019]; 2 glutathione + SCO1-disulfide -> glutathione-disulfide + SCO1-dithiol [Soma 2019]; 2 glutathione + SCO2-disulfide -> glutathione-disulfide + SCO2-dithiol [Soma 2019]; COA6 interacts with COX2 and SCO proteins in vivo [Soma 2019]
Substrates and products in Saccharomyces cerevisiae: yeast Coa6 interacts with both Sco1 and Sco2 [Soma 2019]
Function in Saccharomyces cerevisiae: the solution structure of COA6 reveals a coiled-coil-helix-coiled-coil-helix domain typical of redox-active proteins found in the mitochondrial inter-membrane space. COA6 structure analysis by NMR spectroscopy, overview [Soma 2019]; physiological function (in eukaryotes, cellular respiration is driven by mitochondrial cytochrome c oxidase (CcO), an enzyme complex that requires copper cofactors for its catalytic activity. Insertion of copper into its catalytically active subunits, including COX2, is a complex process that requires metallochaperones and redox proteins including SCO1, SCO2, and COA6. COA6 is structurally tuned to function as a thiol-disulfide oxidoreductase in copper delivery to mitochondrial cytochrome c oxidase. COA6 can reduce the copper-coordinating disulfides of its client proteins, SCO1 and COX2, allowing for copper binding. Determination of the interaction surfaces and reduction potentials of COA6 and its client proteins provides a mechanism of how metallochaperone and disulfide reductase activities are coordinated to deliver copper to CcO, overview. COA6 acts as a disulfide reductase of SCO and COX2 proteins) [Soma 2019]
Localisation in Saccharomyces cerevisiae: mitochondrial intermembrane space [Soma 2019]
Subunits in Saccharomyces cerevisiae: dimer (dimerization of COA6 is unaffected by its concentration. The residues in helix 3 of COA6 are likely involved in dimerization. Dimerization is not due to inter-disulfide bonding between cysteine residues of each COA6 monomer. COA6 structure analysis, overview) [Soma 2019]
Cloning in Saccharomyces cerevisiae: recombiant expression of codon optimized His-tagged wild-type and mutant enzymes in Escherichia coli strain BL21(DE3) [Soma 2019]
Purification in Saccharomyces cerevisiae: recombiant His-tagged wild-type and mutant enzymes from Escherichia coli strain BL21(DE3) by nickel affinity chromatography and gel filtration [Soma 2019]
Names used in Saccharomyces cerevisiae: COA6 [Soma 2019]; YMR244C-A [Soma 2019]

Protein in Mycobacterium tuberculosis: studied in [Garg 2007]
Substrates and products in Mycobacterium tuberculosis: GSH + protein disulfide -> GSSG + protein-dithiol [Garg 2007]
Specific activity in Mycobacterium tuberculosis: 1.56 U/mg in the cell extract, 8.17 U/mg after Ni2+-NTA chromatography purification, one unit is defined as the amount of protein that produces an increase in 0.1 OD in 1 min at 650 nm [Garg 2007]
Subunits in Mycobacterium tuberculosis: homodimer (2 * 14000, SDS-PAGE) [Garg 2007]; homodimer (2 * 14056, unmodified recombinant WhiB1, MALDI-TOF mass spectrometry) [Garg 2007]; homodimer (2 * 14284, reduced protein after alkylation corresponding to the theoretical mass of the recombinant protein with four iodoacetamide mediated modifications of cysteines, MALDI-TOF mass spectrometry) [Garg 2007]
Molecular weight in Mycobacterium tuberculosis: 14000 Da (2 * 14000, SDS-PAGE) [Garg 2007]; 14056 Da (2 * 14056, unmodified recombinant WhiB1, MALDI-TOF mass spectrometry) [Garg 2007]; 14284 Da (2 * 14284, reduced protein after alkylation corresponding to the theoretical mass of the recombinant protein with four iodoacetamide mediated modifications of cysteines, MALDI-TOF mass spectrometry) [Garg 2007]; 29000 Da (gel filtration) [Garg 2007]
Cloning in Mycobacterium tuberculosis: expressed in Escherichia coli strain D5alpha [Garg 2007]
Purification in Mycobacterium tuberculosis: Ni2+-NTA affinity chromatography [Garg 2007]
Names used in Mycobacterium tuberculosis: WhiB1 [Garg 2007]; WhiB1/Rv3219 [Garg 2007]

Protein in Rhodobacter capsulatus: RCAP_rcc01743 (D5AU49) [Onder 2017]
Natural substrates and products in Rhodobacter capsulatus: 2 glutathione + protein-disulfide -> glutathione-disulfide + protein-dithiol [Onder 2017]
Function in Rhodobacter capsulatus: evolution (DsbA is a periplasmic thiol-disulfide oxidoreductase that belongs to the thioredoxin family of proteins with a CxxC conserved domain) [Onder 2017]; malfunction (the purple non-sulfur bacterium Rhodobacter capsulatus mutants lacking DsbA show severe temperature-sensitive and medium-dependent respiratory growth defects. Absence of thiol-disulfide oxidoreductase DsbA impairs cbb3-type cytochrome c oxidase (cbb3-Cox) biogenesis in Rhodobacter capsulatus. Absence of DsbA, besides impairing the maturation of the c-type cytochrome subunits, also affects the incorporation of Cu into the catalytic subunit of cbb3-Cox. Defective high affinity Cu acquisition pathway, which includes the MFS-type Cu importer CcoA, and lower production of the c-type cytochrome subunits lead together to improper assembly and degradation of cbb3-Cox. DsbA- and several cbb3-Cox biogenesis mutants exhibit similar phenotypes. Mutational analysis of enzyme function, overview) [Onder 2017]; physiological function (the thiol-disulfide oxidoreductase DsbA carries out oxidative folding of extra-cytoplasmic proteins by catalyzing the formation of intramolecular disulfide bonds. It has an important role in various cellular functions, including cell division. DsbA activity is required for full respiratory capability of Rhodobacter capsulatus, and in particular, for proper biogenesis of its cbb3-type cytochrome c oxidase (cbb3-Cox). Enzyme DsbA facilitates oxidative folding of extra-cytoplasmic proteins by catalyzing the formation of intramolecular disulfide bonds between two reactive Cys residues of its substrates, which include the c-type apocyts with their conserved CxxCH heme-binding sites. Reduced DsbA is re-oxidized by its recycling partner DsbB, which then transfers the reducing equivalents to the Q pool, and eventually to the electron transport chain) [Onder 2017]
Localisation in Rhodobacter capsulatus: periplasm [Onder 2017]
Variants in Rhodobacter capsulatus: generation of DsbA- mutants from strain MT1131, which form filamentous and osmosensitive cells at 35°C under Res growth conditions on enriched medium, where bioavailable Cu is limited. In contrast, these mutants grow normally at 25°C, but they produce very low levels of cbb3-Cox. Upon supplementation of the growth media with redox-active chemicals, they can grow normally and produce active cbb3-Cox. Overproduction of the Cu importer CcoA partially restores the cbb3-Cox defect, suggesting defective Cu incorporation into this enzyme in the absence of DsbA. Generation of DsbA- cbb3-Cox- and DsbA- bd-Qox- double mutants. Strain MD20 (1dsbA::kan) is used as a recipient, selecting for antibiotic resistance under growth permissive conditions. The double mutants thus obtained are tested for their temperature sensitive Res growth (ResTs) and Cu2+-suppressible phenotypes on MPYE at 35°C. Appropriate merodiploids are constructed by introducing the plasmids pDsbA, pSenC and pBK69 (CcoA) carrying wild-type alleles of dsbA, senC and ccoA, respectively into the DsbA- and DsbA- SenC-mutants using triparental crosses. Mutants lacking DsbA are able to grow via photosynthesis, albeit at a slower rate, on both enriched and minimal growth media, but can grow by aerobic respiration only on minimal, and not on enriched medium, at normal temperature (35°C). The DsbADELTA mutants revert readily on enriched medium at 35°C to regain Res growth ability. Proteomic analyses show that in the absence of DsbA the protease DegP is overproduced, and that the revertants contain mutations that lower DegP activity. DegP is usually less abundant and acts as a chaperone at lower temperatures. Phenotypes, overview [Onder 2017]
pH optimum in Rhodobacter capsulatus: 7.2 (assay at) [Onder 2017]
Temperature optimum in Rhodobacter capsulatus: 25 °C (assay at) [Onder 2017]
Cloning in Rhodobacter capsulatus: gene RCAP_rcc01743, recombiant overexpression in Escherichia coli [Onder 2017]
Names used in Rhodobacter capsulatus: DsbA [Onder 2017]; RCAP_rcc01743 [Onder 2017]; thiol-disulfide oxidoreductase [Onder 2017]

References:
[Meima 2002] Meima, R.; Eschevins, C.; Fillinger, S.; Bolhuis, A.; Hamoen, L.W.; Dorenbos, R.; Quax, W.J.; Van Dijl, J.M.; Provvedi, R.; Chen, I.; Dubnau, D.; Bron, S. The bdbDC operon of Bacillus subtilis encodes thiol-disulfide oxidoreductases required for competence development (2002), J. Biol. Chem., 277, 6994-7001.
[Dorenbos 2002] Dorenbos, R.; Stein, T.; Kabel, J.; Bruand, C.; Bolhuis, A.; Bron, S.; Quax, W.J.; Van Dijl, J.M. Thiol-disulfide oxidoreductases are essential for the production of the lantibiotic sublancin 168 (2002), J. Biol. Chem., 277, 16682-16688.
[Erlendsson 2002] Erlendsson, L.S.; Hederstedt, L. Mutations in the thiol-disulfide oxidoreductases BdbC and BdbD can suppress cytochrome c deficiency of CcdA-defective Bacillus subtilis cells (2002), J. Bacteriol., 184, 1423-1429.
[Erlendsson 2004] Erlendsson, L.S.; Moller, M.; Hederstedt, L. Bacillus subtilis StoA Is a thiol-disulfide oxidoreductase important for spore cortex synthesis (2004), J. Bacteriol., 186, 6230-6238.
[Erlendsson 2003] Erlendsson, L.S.; Acheson, R.M.; Hederstedt, L.; Le Brun, N.E. Bacillus subtilis ResA is a thiol-disulfide oxidoreductase involved in cytochrome c synthesis (2003), J. Biol. Chem., 278, 17852-17858.
[Crow 2005] Crow, A.; Le Brun, N.E.; Oubrie, A. The role of ResA in type II cytochrome c maturation (2005), Biochem. Soc. Trans., 33, 149-151.
[Zhang 2006] Zhang, X.; Hu, Y.; Guo, X.; Lescop, E.; Li, Y.; Xia, B.; Jin, C. The Bacillus subtilis YkuV is a thiol:disulfide oxidoreductase revealed by its redox structures and activity (2006), J. Biol. Chem., 281, 8296-8304.
[Colbert 2006] Colbert, C.L.; Wu, Q.; Erbel, P.J.; Gardner, K.H.; Deisenhofer, J. Mechanism of substrate specificity in Bacillus subtilis ResA, a thioredoxin-like protein involved in cytochrome c maturation (2006), Proc. Natl. Acad. Sci. USA, 103, 4410-4415.
[Garg 2007] Garg, S.K.; Suhail Alam, M.; Soni, V.; Radha Kishan, K.V.; Agrawal, P. Characterization of Mycobacterium tuberculosis WhiB1/Rv3219 as a protein disulfide reductase (2007), Protein Expr. Purif., 52, 422-432.
[Davey 2013] Davey, L.; Ng, C.K.; Halperin, S.A.; Lee, S.F. Functional analysis of paralogous thiol-disulfide oxidoreductases in Streptococcus gordonii (2013), J. Biol. Chem., 288, 16416-16429.
[Davey 2016] Davey, L.; Halperin, S.; Lee, S. Mutation of the thiol-disulfide oxidoreductase SdbA activates the CiaRH two-component system, leading to bacteriocin expression shutdown in Streptococcus gordonii (2016), J. Bacteriol., 198, 321-331 .
[Zaffagnini 2012] Zaffagnini, M.; Bedhomme, M.; Marchand, C.H.; Couturier, J.; Gao, X.-H.; Rouhier, N.; Trost, P.; Lemaire, S.D. Glutaredoxin s12 unique properties for redox signaling (2012), Antioxid. Redox Signal., 16, 17-32 .
[Soma 2019] Soma, S.; Morgada, M.N.; Naik, M.T.; Boulet, A.; Roesler, A.A.; Dziuba, N.; Ghosh, A.; Yu, Q.; Lindahl, P.A.; Ames, J.B.; Leary, S.C.; Vila, A.J.; Gohil, V.M. COA6 is structurally tuned to function as a thiol-disulfide oxidoreductase in copper delivery to mitochondrial cytochrome c oxidase (2019), Cell Rep., 29, 4114-4126.e5 .
[Onder 2017] Onder, O.; Verissimo, A.F.; Khalfaoui-Hassani, B.; Peters, A.; Koch, H.G.; Daldal, F. Absence of thiol-disulfide oxidoreductase DsbA impairs cbb3-type cytochrome c oxidase biogenesis in Rhodobacter capsulatus (2017), Front. Microbiol., 8, 2576 .
[Luong 2018] Luong, T.T.; Tirgar, R.; Reardon-Robinson, M.E.; Joachimiak, A.; Osipiuk, J.; Ton-That, H. Structural basis of a thiol-disulfide oxidoreductase in the hedgehog-forming actinobacterium Corynebacterium matruchotii (2018), J. Bacteriol., 200, e00783-17 .
[Jalal 2019] Jalal, N.A.; Davey, L.; Halperin, S.A.; Lee, S.F. Identification of redox partners of the thiol-disulfide oxidoreductase SdbA in Streptococcus gordonii (2019), J. Bacteriol., 201, e00030-19 .
[Lee 2021] Lee, S.F.; Li, L.; Jalal, N.; Halperin, S.A. Identification of a thiol-disulfide oxidoreductase (SdbA) catalyzing disulfide bond formation in the superantigen SpeA in Streptococcus pyogenes (2021), J. Bacteriol., 203, e0015321 .